# HSV ICP0 to TLR2/4-NFKB signaling pathway
KEGG network element N00561, Homo sapiens
Type: Pathogen

[Definition]
ICP0 -| MYD88

[Steps]
(1) ICP0 inhibits MYD88.

[Perturbants]
- K19436 (ICP0)  ICP0; Simplexvirus E3 ubiquitin-protein ligase ICP0

[Genes]
- MYD88; MYD88, innate immune signal transduction adaptor (GeneID 4615)

[Network maps]
- TLR signaling (nt06517)
- Herpes simplex virus 1 (HSV-1) (nt06168)

[Pathways]
- Herpes simplex virus 1 infection (hsa05168)

[Diseases]
- Herpes simplex virus infection (H00365)

[References]
- Su C et al. Evasion of host antiviral innate immunity by HSV-1, an update. Virol J 13:38 (2016) doi:10.1186/s12985-016-0495-5
- van Lint AL et al. Herpes simplex virus immediate-early ICP0 protein inhibits Toll-like receptor 2-dependent inflammatory responses and NF-kappaB signaling. J Virol 84:10802-11 (2010) doi:10.1128/JVI.00063-10
- Ma Y and He B. Recognition of herpes simplex viruses: toll-like receptors and beyond. J Mol Biol 426:1133-47 (2014) doi:10.1016/j.jmb.2013.11.012
